Pathway figure: Schematic representation of the role of H2S in atherosclerosis
Paper: Role of Cystathionine γ-Lyase/Hydrogen Sulfide Pathway in Cardiovascular Disease: A Novel Therapeutic Strategy?. Li Long Pan, et al. Antioxid Redox Signal. 2012 Jul 1;17(1):106-118. PMC3342562, F6
Automatic matches of the figure's words to Homo sapiens gene names (unchecked): ICAM1, VCAM1, ACE, CCND1

Caption: Schematic representation of the role of H2S in atherosclerosis. Atherosclerosis is manifested by vascular inflammation, proliferation of smooth muscle cells, and endothelial damage. An increase in H2S inhibits proliferation of smooth muscle cells via up-regulation of ERK1/2 and p21Cip/WAF-1 phosphorylation and down-regulation of cyclin D1. H2S can attenuate inflammatory cytokine–induced endothelial dysfunction. Meanwhile, H2S also suppresses foam cell formation. (To see this illustration in color the reader is referred to the web version of this article at www.liebertonline.com/ars). VSMC, vascular smooth muscle cells; ACE, angiotensin-converting enzyme.
